ppp2r3a (ZFIN:ZDB-GENE-070912-646)
GO-CAM causal activity model. Organism: Danio rerio.

Annotated activities:
- ppp2r3a acts causally upstream of or within sarcomere organization [mutant phenotype: PMID 30481179]
- ppp2r3a acts causally upstream of or within heart looping [mutant phenotype: PMID 30481179]
- ppp2r3a acts causally upstream of or within heart development [mutant phenotype: PMID 30481179]